IQGAP1: pathway-derived functional interactions
Reactome functional interaction network. Organism: Homo sapiens.

IQGAP1 acts on [activation, same complex, same reaction, shared input] CDC42, RAC1.
IQGAP1 acts on [activation, same complex, shared input] RHOA.
IQGAP1 acts on [activation, same reaction] BRAF, MAP2K1.
IQGAP1 acts on [activation] DIAPH1, MAPK1, MAPK3.
IQGAP1 inhibits (-) [inhibition, same complex, same reaction] CALM3.
IQGAP1 inhibits (-) [inhibition, same complex, shared input] CDH1, CTNNA1, CTNNB1, EXOC7, MEN1, SEPTIN2.
IQGAP1 inhibits (-) [inhibition, shared input] CTNND1.
IQGAP1 is acted on by [activation, same complex, shared input] KDR, VEGFA.
IQGAP1 is acted on by [activation] ILK, SRC.
IQGAP1 is acted on by [expression control] STAT3.
IQGAP1 is functionally linked, without direction, to [same complex, shared input] CLIP1, KIRREL1, NPHS1, PAFAH1B1, RAC2, RHOC, RHOQ.
IQGAP1 is functionally linked, without direction, to [same complex] AKAP5, CDH5, PRKACA, PRKACB, PRKACG, PRKAR1A, PRKAR1B, PRKAR2A, PRKAR2B.
IQGAP1 is functionally linked, without direction, to [same reaction, shared input] IQGAP2, IQGAP3.
IQGAP1 is functionally linked, without direction, to [same reaction] HRAS, KRAS, NRAS.